Ligand: Pcdha9
Organism: Mus musculus
Protein name: Protocadherin alpha-9

Receptors in cell-cell communication lists:
1. Pcdha9 (Protocadherin alpha-9): listed by CellChatDB v2; PCDH signalling; cell-cell contact; PMID 35253643, 32694982